Target: TNFRSF1B
Organism: Homo sapiens
Identifier: P20333
Protein name: Tumor necrosis factor receptor superfamily member 1B

Regulation collected from pathway and interaction resources:
1. TNF (Tumor necrosis factor) activates TNFRSF1B [BioGRID, CancerCellMap, CellCall, CellChatDB, CellPhoneDB, CellTalkDB, Cui2007, DIP, DLRP, EMBRACE, Fantom5, Guide2Pharma, HINT, HPMR, HPRD, ICELLNET, InnateDB, IntAct, KEGG, KEGG-MEDICUS, Lit-BM-17, Macrophage, NetPath, Ramilowski2015, SIGNOR, SPIKE, STRING, UniProt, Wang, Wojtowicz2020, connectomeDB2020, iTALK, scConnect; PMID 19084540, 2158863, 7664431, 7930591, 7966397, 1328224, 14743216, 2172983, 11448951, 1310388, 15173183, 16170321, 19287455, 21081755, 24070898, 7852363, 8182064, 8805640, 9568681, 11239407, 15485837, 9488135, 8590321, 1655744, 12040173, 14732063, 17151142, 15450251, 17145710]
2. TRAF2 (TNF receptor-associated factor 2) inhibits TNFRSF1B [BioGRID, CancerCellMap, Cui2007, HINT, HPRD, InnateDB, IntAct, LMPID, Lit-BM-17, Macrophage, NetPath, SPIKE, Wang; PMID 11907088, 18671942, 11112773, 14743216, 7544915, 8548810, 10206649, 15572357, 33961781, 7639698, 8069916, 8702708, 8710854, 8855313, 9162022, 9461607, 9168896, 15485837, 16713569]
3. TRAF1 (TNF receptor-associated factor 1) inhibits TNFRSF1B [CancerCellMap, HINT, HPRD, InnateDB, IntAct, Lit-BM-17, SPIKE, Wang; PMID 8548810, 18429822, 33961781, 7859281, 8069916, 9162022, 9168896, 16713569]
4. LTA (Lymphotoxin-alpha) activates TNFRSF1B [CellCall, CellChatDB, CellPhoneDB, CellTalkDB, Cui2007, DIP, DLRP, EMBRACE, Fantom5, Guide2Pharma, HINT, HPRD, ICELLNET, KEGG, Lit-BM-17, Ramilowski2015, STRING, UniProt, Wang, Wojtowicz2020, connectomeDB2020, iTALK, scConnect; PMID 2160731, 8123048, 9552007, 1328224, 1310388, 8182064, 7995952]
5. GRN (Progranulin) acts on TNFRSF1B [CellTalkDB, ICELLNET, IntAct, Lit-BM-17, connectomeDB2020; PMID 29740434, 21393509, 24070898]
6. CSNK1A1 (Casein kinase I isoform alpha) acts on TNFRSF1B [BioGRID, HINT, HPRD, PhosphoPoint; PMID 7559483, 9109395]
7. MYLK2 (Myosin light chain kinase 2, skeletal/cardiac muscle) acts on TNFRSF1B [PhosphoPoint, SPIKE; PMID 14743216, 17145710]
8. PRKDC (DNA-dependent protein kinase catalytic subunit) acts on TNFRSF1B [PhosphoPoint, SPIKE; PMID 14743216, 17145710]
9. ADAM17 (Disintegrin and metalloproteinase domain-containing protein 17) activates TNFRSF1B [BioGRID, Wang; PMID 17010968]
10. ASB3 (Ankyrin repeat and SOCS box protein 3) inhibits TNFRSF1B [InnateDB, SIGNOR; PMID 15899873]
11. BMX (Cytoplasmic tyrosine-protein kinase BMX) acts on TNFRSF1B [HPRD, InnateDB, PhosphoPoint; PMID 12370298]
12. CUL2+ELOB+ELOC+RBX1+VHL complex inhibits TNFRSF1B [SIGNOR; PMID 15899873]
13. OMG (Oligodendrocyte-myelin glycoprotein) activates TNFRSF1B [Fantom5, HPMR, Ramilowski2015, Wang, connectomeDB2020, iTALK; PMID 14966521]
14. SMURF2 (E3 ubiquitin-protein ligase SMURF2) activates TNFRSF1B [SIGNOR, Wang; PMID 18671942]
15. TNFRSF1A (Tumor necrosis factor receptor superfamily member 1A) activates TNFRSF1B [NetPath, Wang; PMID 15485837]
16. FOSB+JUN complex induces transcription of TNFRSF1B [ExTRI, TRRUST; PMID 15798216, 9743209]
17. FOSB+JUNB complex induces transcription of TNFRSF1B [ExTRI, TRRUST; PMID 15798216, 9743209]
18. FOSB+JUND complex induces transcription of TNFRSF1B [ExTRI, TRRUST; PMID 15798216, 9743209]
19. FOSL1+JUN complex induces transcription of TNFRSF1B [ExTRI, TRRUST; PMID 15798216, 9743209]
20. FOSL1+JUNB complex induces transcription of TNFRSF1B [ExTRI, TRRUST; PMID 15798216, 9743209]
21. FOSL1+JUND complex induces transcription of TNFRSF1B [ExTRI, TRRUST; PMID 15798216, 9743209]
22. FOSL2+JUN complex induces transcription of TNFRSF1B [ExTRI, TRRUST; PMID 15798216, 9743209]
23. FOSL2+JUNB complex induces transcription of TNFRSF1B [ExTRI, TRRUST; PMID 15798216, 9743209]
24. FOSL2+JUND complex induces transcription of TNFRSF1B [ExTRI, TRRUST; PMID 15798216, 9743209]
25. FOS+JUN complex induces transcription of TNFRSF1B [ExTRI, TRRUST; PMID 15798216, 9743209]
26. FOS+JUNB complex induces transcription of TNFRSF1B [ExTRI, TRRUST; PMID 15798216, 9743209]
27. FOS+JUND complex induces transcription of TNFRSF1B [ExTRI, TRRUST; PMID 15798216, 9743209]
28. JUN complex induces transcription of TNFRSF1B [ExTRI, TRRUST; PMID 15798216, 9743209]
29. JUN (Transcription factor Jun) induces transcription of TNFRSF1B [ExTRI, TRRUST, DoRothEA confidence D; PMID 15798216, 9743209]
30. JUNB complex induces transcription of TNFRSF1B [ExTRI, TRRUST; PMID 15798216, 9743209]
31. JUNB+JUND complex induces transcription of TNFRSF1B [ExTRI, TRRUST; PMID 15798216, 9743209]
32. JUND complex induces transcription of TNFRSF1B [ExTRI, TRRUST; PMID 15798216, 9743209]
33. JUN+JUNB complex induces transcription of TNFRSF1B [ExTRI, TRRUST; PMID 15798216, 9743209]
34. JUN+JUND complex induces transcription of TNFRSF1B [ExTRI, TRRUST; PMID 15798216, 9743209]
35. EGR1 (Early growth response protein 1) induces transcription of TNFRSF1B [ExTRI, NTNU.Curated, PAZAR, DoRothEA confidence D; PMID 8846003]
36. FOXO3 (Forkhead box protein O3) induces transcription of TNFRSF1B [ExTRI, GEREDB, NTNU.Curated; PMID 19473970]
37. FOXP3 (Forkhead box protein P3) regulates transcription of TNFRSF1B [HTRIdb; PMID 20554955]
38. SMARCA4 (SWI/SNF-related matrix-associated actin-dependent regulator of chromatin subfamily A member 4) regulates transcription of TNFRSF1B [PAZAR; PMID 19505939]
39. STAT3 (Signal transducer and activator of transcription 3) induces transcription of TNFRSF1B [ExTRI, NTNU.Curated; PMID 21994466]
40. hsa-miR-592 targets the mRNA of TNFRSF1B [ncRDeathDB; PMID 24573298]
41. Small molecules without a cited paper, each acts on TNFRSF1B: 457193 [CancerDrugsDB]
42. Binding partners, no direction known: CAV1 [CancerCellMap, HPRD, NetPath, Wang; PMID 11112773]; DBT [HINT, IntAct, SPIKE; PMID 14743216, 33961781, 17145710]; FANCD2 [CancerCellMap, HPRD, NetPath, SPIKE, Wang; PMID 14743216, 17145710]; MAP3K5 [SPIKE, Wang; PMID 12517920]; RIPK1 [Cui2007, Wang]; STAT1 [CancerCellMap, HPRD, NetPath, SPIKE, Wang; PMID 10848577]; TANK [Cui2007, Wang]; TDP2 [HPRD, Lit-BM-17; PMID 10764746]; TNFRSF1B [HINT, Lit-BM-17, NetPath; PMID 10875917, 14743216, 21081755, 10848577, 11112773, 15485837, 7544915]; XPNPEP3 [HINT, IntAct, SPIKE; PMID 14743216, 33961781]

Intercellular roles and location: adhesion, cell adhesion, cell surface, extracellular, intracellular, ligand, plasma membrane, plasma membrane transmembrane, receptor, secreted, transmembrane, transmembrane predicted
SIGNOR pathways: SAPK/JNK Signaling
NetPath pathways: Tumor necrosis factor (TNF) alpha